Curated chemical-gene interactions, Comparative Toxicogenomics Database
Organism: Sus scrofa

Interactions in context:
- the compound inhibits the reaction [Linoleic Acid results in increased expression of IL6 protein] (PMID 14519784)
- [Zinc co-treated with the compound] inhibits the reaction [N,N,N',N'-tetrakis(2-pyridylmethyl)ethylenediamine promotes the reaction [TNF protein results in increased expression of IL6 mRNA]] (PMID 15226458)
- the compound binds to and results in increased activity of PPARG protein (PMID 14519784)
- the compound inhibits the reaction [Linoleic Acid results in increased activity of RELA protein] (PMID 14519784)
- [the compound co-treated with Zinc] inhibits the reaction [N,N,N',N'-tetrakis(2-pyridylmethyl)ethylenediamine results in increased activity of TNF protein] (PMID 15226458)
- [Zinc co-treated with the compound] inhibits the reaction [N,N,N',N'-tetrakis(2-pyridylmethyl)ethylenediamine promotes the reaction [TNF protein results in increased expression of VCAM1 mRNA]] (PMID 15226458)

Compound: 2,4-thiazolidinedione (MeSH C089946)
